Coenzyme A biosynthesis in Micrococcus luteus (strain ATCC 4698 / DSM 20030 / JCM 1464 / CCM 169 / CCUG 5858 / IAM 1056 / NBRC 3333 / NCIMB 9278 / NCTC 2665 / VKM Ac-2230) (Micrococcus lysodeikticus)

Class: Cofactor biosynthesis

Sub-pathway: CoA from (R)-pantothenate
Step 4 of 5: Phosphopantetheine adenylyltransferase, gene coaD (Mlut_08860), UniProt C5CAE0, EC 2.7.7.3
  (R)-4'-phosphopantetheine + ATP + H(+) = 3'-dephospho-CoA + diphosphate [RHEA:19801]
  Cofactors: Mg(2+)
  Location: Cytoplasm
  Evidence for the pathway: by sequence model
